Pathway figure: Regulation of Cellular Redox Signaling by Matricellular Proteins in Vascular Biology, Immunology, and Cancer
Paper: Regulation of Cellular Redox Signaling by Matricellular Proteins in Vascular Biology, Immunology, and Cancer. David D. Roberts, et al. Antioxid Redox Signal. 2017 Oct 20;27(12):874-911. PMC5653149, F4
Candidate Homo sapiens genes, from OCR of the figure and alias matching: SAMD9L, CD36, CD47, SRC, PDK1

Caption: TSP1 regulation of NO synthesis. TSP1 binding to its receptor CD47 on the plasma membrane transduces signals by dissociating its lateral interaction with VEGFR2, by altering cytoplasmic calcium, and by other undefined pathways. Signaling downstream of VEGFR2 through Src and the PI3-kinase/Akt pathway controls the phosphorylation of eNOS at several sites and the phosphorylation of HSP90 associated with eNOS. TSP1, via CD47, also limits eNOS activation separate from effects mediated through VEGFR2. Altered cytoplasmic calcium regulates the binding of calmodulin, which controls the activity of eNOS and its production of NO versus O2•−. At higher concentrations (>10 nM), TSP1 inhibits CD36-mediated uptake of myristic acid (), limiting substrate for NMT to acylate Src. This modification is necessary for optimal tyrosine phosphorylation of eNOS. NMT, N-myristoyl transferase; VEGFR2, vascular endothelial growth factor receptor-2. To see this illustration in color, the reader is referred to the web version of this article at www.liebertpub.com/ars
